Text mining of the figure suggests these Homo sapiens genes: CDK2, ATM, ATR, FES, BID, EIF1, CASP9, CASP3, MDM2, PERP, TSC2, PTEN, COP1

Caption: KEGG pathway analysis of differentially regulated genes in MCF7 cells after treatment with isopicrinine alkaloid, depicting the affected genes in p53 signaling pathway. Modulated genes are marked on top with red star.
Paper: Gene Expression Profiling to Delineate the Anticancer Potential of a New Alkaloid Isopicrinine From Rhazya stricta. Nahid H. Hajrah, et al. Integr Cancer Ther. 2020;19:1534735420920711. PMC7262827, F5
Pathway figure: KEGG pathway analysis of differentially regulated genes in MCF7 cells after treatment with isopicrinine alkaloid, depicting the affected genes in p53 signaling pathway
